# Histone-lysine N-methyltransferase EZH1 (gene EZH1, UniProt Q92800, HMDBP09944, locus 17q21.1-q21.3); also called ENX-2, Enhancer of zeste homolog 1

Organism: Homo sapiens
Type: enzyme
EC: 2.1.1.356
Location: Nucleus
General function: Involved in DNA binding
Specific function: Polycomb group (PcG) protein. Catalytic subunit of the PRC2/EED-EZH1 complex, which methylates 'Lys-27' of histone H3, leading to transcriptional repression of the affected target gene. Able to mono-, di- and trimethylate 'Lys-27' of histone H3 to form H3K27me1, H3K27me2 and H3K27me3, respectively. Required for embryonic stem cell derivation and self-renewal, suggesting that it is involved in safeguarding embryonic stem cell identity. Compared to EZH1-containing complexes, it is less abundant in embryonic stem cells, has weak methyltransferase activity and plays a less critical role in forming H3K27me3, which is required for embryonic stem cell identity and proper differentiation.
Domains: SET (PF00856), EZH2_WD-Binding (PF11616)

## Reactions
S-Adenosylmethionine + L-lysine-[histone] = S-Adenosylhomocysteine + N(6)-methyl-L-lysine-[histone] (experimental data)

## Associated metabolites
S-Adenosylhomocysteine; S-Adenosylmethionine

## Gene Ontology
Biological process: transcription, DNA-dependent; negative regulation of transcription from RNA polymerase II promoter; anatomical structure morphogenesis
Cellular component: ESC/E(Z) complex
Function: binding; dna binding; nucleic acid binding
Molecular function: chromatin binding; histone methyltransferase activity (H3-K27 specific)

## References
PMID 14702039, PMID 15489334, PMID 16625196, PMID 9205841, PMID 7490091, PMID 19026781, PMID 8921387, PMID 9473645